dibutylaminosulfenylcarbofuran
Homo sapiens, Comparative Toxicogenomics Database, MeSH C023612

Effects on cell and tissue processes:
- dibutylaminosulfenylcarbofuran results in decreased respiratory electron transport chain, in Kidney Tubules, Proximal, Cells, Cultured, Mitochondria (PMID 25926417)
